RHEA:40811: 1-hexadecanoyl-2-(9Z,12Z-octadecadienoyl)-sn-glycero-3-phosphocholine + H2O = (9Z,12Z)-octadecadienoate + 1-hexadecanoyl-sn-glycero-3-phosphocholine + H(+)

Left side:
- 1-hexadecanoyl-2-(9Z,12Z-octadecadienoyl)-sn-glycero-3-phosphocholine: CHEBI:73002; formula C42H80NO8P, charge 0; SMILES CCCCC/C=C\C/C=C\CCCCCCCC(=O)O[C@H](COC(=O)CCCCCCCCCCCCCCC)COP(=O)([O-])OCC[N+](C)(C)C
- H2O [water]: CHEBI:15377; formula H2O, charge 0; SMILES O
Right side:
- (9Z,12Z)-octadecadienoate [linoleate]: CHEBI:30245; formula C18H31O2, charge -1; SMILES CCCCC/C=C\C/C=C\CCCCCCCC(=O)[O-]
- 1-hexadecanoyl-sn-glycero-3-phosphocholine: CHEBI:72998; formula C24H50NO7P, charge 0; SMILES CCCCCCCCCCCCCCCC(=O)OC[C@@H](O)COP(=O)([O-])OCC[N+](C)(C)C
- H(+) [hydron]: CHEBI:15378; formula H, charge 1; SMILES [H+]
Reaction SMILES (left to right): CCCCC/C=C\C/C=C\CCCCCCCC(=O)O[C@H](COC(=O)CCCCCCCCCCCCCCC)COP(=O)([O-])OCC[N+](C)(C)C.[H]O[H]>>CCCCC/C=C\C/C=C\CCCCCCCC(=O)[O-].CCCCCCCCCCCCCCCC(=O)OC[C@@H](O)COP(=O)([O-])OCC[N+](C)(C)C.[H+]
Status: approved, chemically balanced.
Gene Ontology function: GO:0004623 A2-type glycerophospholipase activity
Specific form of: 1-acyl-2-(9Z,12Z)-octadecadienoyl-sn-glycero-3-phosphocholine + H2O = a 1-acyl-sn-glycero-3-phosphocholine + (9Z,12Z)-octadecadienoate + H(+) (RHEA:40643)

Enzymes curated in Swiss-Prot (49 proteins, 11 organisms):
- Cricetulus griseus (Chinese hamster) (Cricetulus barabensis griseus): PLA2G6, 85/88 kDa calcium-independent phospholipase A2 (A0A3L7I2I8; physiological direction left-to-right; experimental; PMID:9079687)
- Homo sapiens (Human): PLA2G6, 85/88 kDa calcium-independent phospholipase A2 (O60733; physiological direction left-to-right; by similarity); LCAT, Phosphatidylcholine-sterol acyltransferase (P04180; physiological direction left-to-right; experimental; PMID:14636062); PLA2G2A, Phospholipase A2, membrane associated (P14555; physiological direction left-to-right; experimental; PMID:10681567); PLA2G4A, Cytosolic phospholipase A2 (P47712; physiological direction left-to-right; experimental; PMID:14709560); PLAAT3, Phospholipase A and acyltransferase 3 (P53816; physiological direction left-to-right; experimental; PMID:22923616); PLA2G4F, Cytosolic phospholipase A2 zeta (Q68DD2; physiological direction left-to-right; by similarity); PLB1, Phospholipase B1, membrane-associated (Q6P1J6; physiological direction left-to-right; by similarity); PLA2G4D, Cytosolic phospholipase A2 delta (Q86XP0; physiological direction left-to-right; experimental; PMID:14709560); PNPLA8, Calcium-independent phospholipase A2-gamma (Q9NP80; physiological direction left-to-right; experimental; PMID:10744668); PLA2G3, Group 3 secretory phospholipase A2 (Q9NZ20; physiological direction left-to-right; experimental; PMID:12522102); PLA2G2E, Group IIE secretory phospholipase A2 (Q9NZK7; physiological direction left-to-right; experimental; PMID:10681567); PLA2G2D, Group IID secretory phospholipase A2 (Q9UNK4; physiological direction left-to-right; experimental; PMID:10455175); PLA2G4C, Cytosolic phospholipase A2 gamma (Q9UP65; physiological direction left-to-right; experimental; PMID:9705332)
- Mus musculus (Mouse): Lcat, Phosphatidylcholine-sterol acyltransferase (P16301; physiological direction left-to-right; by similarity); Pla2g2a, Phospholipase A2, membrane associated (P31482; physiological direction left-to-right; by similarity); Pla2g4a, Cytosolic phospholipase A2 (P47713; physiological direction left-to-right; by similarity); Pla2g6, 85/88 kDa calcium-independent phospholipase A2 (P97819; physiological direction left-to-right; experimental; PMID:18937505); Plb1, Phospholipase B1, membrane-associated (Q3TTY0; physiological direction left-to-right; by similarity); Pla2g4f, Cytosolic phospholipase A2 zeta (Q50L41; physiological direction left-to-right; experimental; PMID:15866882); Pla2g4d, Cytosolic phospholipase A2 delta (Q50L43; physiological direction left-to-right; experimental; PMID:15866882); Pla2g4c, Cytosolic phospholipase A2 gamma (Q64GA5; physiological direction left-to-right; by similarity); Pla2g3, Group 3 secretory phospholipase A2 (Q8BZT7; physiological direction left-to-right; by similarity); Pnpla8, Calcium-independent phospholipase A2-gamma (Q8K1N1; physiological direction left-to-right; by similarity); Plaat3, Phospholipase A and acyltransferase 3 (Q8R3U1; physiological direction left-to-right; experimental; PMID:18614531); Pla2g2e, Group IIE secretory phospholipase A2 (Q9QUL3; physiological direction left-to-right; by similarity); Pla2g2d, Group IID secretory phospholipase A2 (Q9WVF6; physiological direction left-to-right; by similarity)
- Oryctolagus cuniculus (Rabbit): PLA2G2A, Phospholipase A2, membrane associated (P14422; physiological direction left-to-right; by similarity); LCAT, Phosphatidylcholine-sterol acyltransferase (P53761; physiological direction left-to-right; by similarity); PLB1, Phospholipase B1, membrane-associated (Q05017; physiological direction left-to-right; experimental; PMID:8509424); PNPLA8, Calcium-independent phospholipase A2-gamma (Q5XTS1; physiological direction left-to-right; by similarity); PLA2G4A, Cytosolic phospholipase A2 (Q9TT38; physiological direction left-to-right; by similarity)
- Rattus norvegicus (Rat): Pnpla8, Calcium-independent phospholipase A2-gamma (D3ZRC4; physiological direction left-to-right; by similarity); Plb1, Phospholipase B1, membrane-associated (O54728; physiological direction left-to-right; by similarity); Pla2g2a, Phospholipase A2, membrane associated (P14423; physiological direction left-to-right; experimental; PMID:3356705); Lcat, Phosphatidylcholine-sterol acyltransferase (P18424; physiological direction left-to-right; experimental; PMID:14636062); Pla2g4a, Cytosolic phospholipase A2 (P50393; physiological direction left-to-right; by similarity); Plaat3, Phospholipase A and acyltransferase 3 (P53817; physiological direction left-to-right; by similarity); Pla2g6, 85/88 kDa calcium-independent phospholipase A2 (P97570; physiological direction left-to-right; experimental; PMID:18937505, PMID:9111008)
- Bos taurus (Bovine): PLA2G4A, Cytosolic phospholipase A2 (A4IFJ5; physiological direction left-to-right; by similarity); PLA2G3, Group 3 secretory phospholipase A2 (Q1JPB9; physiological direction left-to-right; by similarity); PLA2G2A, Phospholipase A2, membrane associated (Q56JZ2; physiological direction left-to-right; by similarity)
- Cavia porcellus (Guinea pig): PLB1, Phospholipase B1, membrane-associated (O70320; physiological direction left-to-right; by similarity); PLA2G2A, Phospholipase A2, membrane associated (P47711; physiological direction left-to-right; by similarity)
- Equus caballus (Horse): PLA2G4A, Cytosolic phospholipase A2 (O77793; physiological direction left-to-right; by similarity)
- Monodelphis domestica (Gray short-tailed opossum): PLB1, Phospholipase B1, membrane-associated (Q06HQ7; physiological direction left-to-right; by similarity)
- Pongo abelii (Sumatran orangutan) (Pongo pygmaeus abelii): PLAAT3, Phospholipase A and acyltransferase 3 (Q5R611; physiological direction left-to-right; by similarity); PLA2G4A, Cytosolic phospholipase A2 (Q5R8A5; physiological direction left-to-right; by similarity)
- Sus scrofa (Pig): LCAT, Phosphatidylcholine-sterol acyltransferase (P30930; physiological direction left-to-right; by similarity)

Literature: PMID:9079687, PMID:10744668, PMID:12522102, PMID:14709560, PMID:18614531, PMID:8509424, PMID:14636062, PMID:10455175, PMID:22923616
